Organism: Citrifermentans bemidjiense (strain ATCC BAA-1014 / DSM 16622 / JCM 12645 / Bem) (Geobacter bemidjiensis)

Sub-pathway: AMP from IMP
Step 1 of 2: Adenylosuccinate synthetase, gene purA (Gbem_0552), UniProt B5ECF3, EC 6.3.4.4
  IMP + L-aspartate + GTP = N(6)-(1,2-dicarboxyethyl)-AMP + GDP + phosphate + 2 H(+) [RHEA:15753]
  Cofactors: Mg(2+)
  Location: Cytoplasm
  Evidence for the pathway: by sequence model

Pathway: AMP biosynthesis via de novo pathway (purine metabolism) in Citrifermentans bemidjiense (strain ATCC BAA-1014 / DSM 16622 / JCM 12645 / Bem) (Geobacter bemidjiensis).
